Compound: 1,5-Naphthalenediamine
KEGG compound C19463

## Properties
* Formula: C10H10N2
* Exact mass: 158.0844
* Mol weight: 158.20

## Cross-references
* CAS: 2243-62-1
* PubChem: 124490135
